SLFN11
Organism: Homo sapiens

Complexes listed under this subunit:
SLFN11 x2 [PDB; PDB:9erf, PDB:7zep, PDB:9gmx, PDB:9ere, PDB:7zes, PDB:7zel, PDB:9gmw]